MNXR196626: RXN-11548.c

Reaction: 1,3,7-Trimethyluric acid = caffeine
Not balanced or not checked.
Compounds:
- 1,3,7-Trimethyluric acid (MNXM1368926; seedM:cpd15077), C8H10N4O3, charge 0, SMILES CN1C(=O)N(C)C(O)=C2C1=NC(=O)N2C
- caffeine (MNXM680; chebi:27732), C8H10N4O2, charge 0, SMILES CN1C=NC2=C1C(=O)N(C)C(=O)N2C

The same reaction in each source database:
- ModelSEED rxn21930 (RXN-11548.c): Caffeine = 1,3,7-Trimethyluric acid
